MYC2: A Master Switch for Plant Physiological Processes and Specialized Metabolite Synthesis
MYC2: A Master Switch for Plant Physiological Processes and Specialized Metabolite Synthesis. Lei Luo, et al. Int J Mol Sci. 2023 Feb;24(4):3511. PMC9963318, F3

The central role of MYC2 in the JA signaling pathway and its application prospects in synthetic biology. (a) In the resting state, JAZ binds to and inhibits the transcription factor activity of MYC2 and inhibits the transcription of the JA gene. (b) Under stress, JA-Ile promotes the ubiquitination and degradation of JAZ, relieves the inhibition of MYC2 by JAZ, and activates the JA signaling pathway. (c) Applying the on–off function of MYC2 to synthetic biology techniques to produce medicinally valuable plant specialized metabolites using plants or microorganisms as chassis cells.

Possible Homo sapiens genes, matched automatically to the figure's text: MED25, POLL, POLI
